A KEGG ortholog group

This ortholog is zinc finger protein 410.
KEGG ortholog K25858
Symbol: ZNF410

[Genes in model organisms]
* Homo sapiens (human): ZNF410
* Mus musculus (house mouse): Zfp410
